SynGO synapse annotation of Senp7
Organism: Mus musculus
Type: Gene Ontology causal activity model
Rationale: "we stained cultured hippocampal neurons with antibodies directed against SENP7, MAP2, and the synaptic markers drebrin and synaptophysin. We acquired images using both confocal microscopy with a 40× objective (Figure 3A,G) and 3D-SIM microscopy (Figure 3B,C,H,I and Supplemental Figure S3A,B). Similarly to SENP1 and SENP6, we found that SENP7 is both a nuclear and cytoplasmic protein. Outside the nucleus, it partially colocalizes with synaptic markers, as indicated by Mander's and Pearson's correlation coefficients (Figure 3D-F,J-L).". Experimental description: M&M: "Primary hippocampal neurons were prepared as previously described by Colnaghi et al., 2019 [36]. Briefly, the dissected hippocampi were obtained from two-day-old CD1 mice." antibodies: SENP1 (C-12, Santa Cruz, sc-271360) SENP6 (79-M, Santa Cruz, sc-100585) SENP7 (E-8, Santa Cruz, sc-373821) microtubule-associated protein 2 (Map2) (Abcam, AB5392) synaptophysin (Synaptic System, GmbH101002) drebrin (Vinci-Biochem, BSR-M05530)

Annotated activities:
1. activity of Senp7 [PMID 33113832]
   occurs in: presynaptic cytosol (part of hippocampal formation) [PMID 33113832]

Gene products: Senp7